Category: TPQ
Organism: Homo sapiens
Source: UniProt keyword, keyword

Members (8):
1. AOC1, AOC2, AOC3, LOX, LOXL1, LOXL2, LOXL3, LOXL4